A lipid-related gene of Arabidopsis thaliana (LIPID MAPS Proteome Database).

EC Number: 3.1.1.-
Similarity: Belongs to the 'GDSL' lipolytic enzyme family. {ECO:0000305}.
Subcellular Location: Secreted {ECO:0000305}.
BioCyc pathways: triacylglycerol degradation
GO function: hydrolase activity, acting on ester bonds (IEA)
GO process: lipid catabolic process (IEA)
GO component: extracellular region (IEA)
Domains: Lipase, GDSL

Name of this entry: AT2G04020, GDSL esterase/lipase (Arabidopsis thaliana).